L-Allothreonine (cpd03282) in ModelSEED biochemistry

formula C4H9NO3, charge 0, mass 119.0; SMILES C[C@H](O)[C@H]([NH3+])C(=O)[O-]; InChIKey AYFVYJQAPQTCCC-HRFVKAFMSA-N

Synonyms: (2S,3S)-2-ammonio-3-hydroxybutanoate; L-allo-threonine; L-Allo-threonine; L-allo-Threonine

KEGG C05519; MetaCyc L-ALLO-THREONINE; ChEBI 58585; BiGG athr__L

Consumed in:
- L-Allothreonine <=> Glycine + Acetaldehyde (rxn04142, EC 4.1.2.48, 4.1.2.49)
- NADP + L-Allothreonine <=> NADPH + H+ + L-2-Amino-acetoacetate (rxn08172)
- NADP + L-Allothreonine <=> NADPH + CO2 + Aminoacetone (rxn43923, EC 1.1.1.381)